EC 1.21.3.5: sulochrin oxidase [(-)-bisdechlorogeodin-forming] (BRENDA)
Reaction: 2 sulochrin + O2 = 2 (-)-bisdechlorogeodin + 2 H2O
Class: Oxidoreductases > Catalysing the reaction X-H + Y-H = X-Y > With oxygen as acceptor
Synonyms: EC 1.10.3.8, Oxidase, sulochrin, sulochrin oxidase ((-)-bisdechlorogeodin-forming)
MetaCyc pathways: asterrate biosynthesis

Protein:
- Oospora sulphurea-ochracea [Nordlöv 1982]

Substrates and products:
- hydroquinone + O2 -> ?; Oospora sulphurea-ochracea [Nordlöv 1982]
- N,N,N',N'-tetramethyl-p-phenylenediamine + O2 -> ?; Oospora sulphurea-ochracea [Nordlöv 1982]
- sulochrin + O2 -> (-)-bisdechlorogeodin + H2O; Oospora sulphurea-ochracea [Nordlöv 1982]

Metals and ions:
- copper (6 copper atoms per molecule); Oospora sulphurea-ochracea [Nordlöv 1982]

Inhibitors (-):
- not inhibited by 2 mM, neocuproin, 5 mM potassium cyanide or 10 mM EDTA; Oospora sulphurea-ochracea [Nordlöv 1982]
- Sodium diethyldithiocarbamate (0.1 mM, 66% inhibition, 1 mM, complete inhibition); Oospora sulphurea-ochracea [Nordlöv 1982]

KM:
- 0.0085 mM for sulochrin; Oospora sulphurea-ochracea [Nordlöv 1982]
- 1.5 mM for N,N,N',N'-tetramethyl-p-phenylenediamine; Oospora sulphurea-ochracea [Nordlöv 1982]
- 53 mM for hydroquinone; Oospora sulphurea-ochracea [Nordlöv 1982]

Specific activity:
- 1.2 µmol/min/mg; Oospora sulphurea-ochracea [Nordlöv 1982]

Localisation:
- intracellular (no extracellular activity); Oospora sulphurea-ochracea [Nordlöv 1982]

Source tissue:
- mycelium; Oospora sulphurea-ochracea [Nordlöv 1982]

Post-translational modification:
- glycoprotein; Oospora sulphurea-ochracea [Nordlöv 1982]

Molecular weight:
- 128000 Da (gel filtration); Oospora sulphurea-ochracea [Nordlöv 1982]

pH optimum:
- 5.8; Oospora sulphurea-ochracea [Nordlöv 1982]

pH range:
- 3.5-7; Oospora sulphurea-ochracea [Nordlöv 1982]

Temperature optimum:
- 25 °C (assay at); Oospora sulphurea-ochracea [Nordlöv 1982]

Storage:
- -20°C, pH 5.8, citrate-phosphate buffer, several months, no loss in activity; Oospora sulphurea-ochracea [Nordlöv 1982]

References:
[Nordlöv 1982] Nordlöv, H.; Gatenbeck, S. Enzymatic synthesis of (+)- and (-)-bisdechlorogeodin with sulochrin oxidase from Penicillium frequentans and Oospora sulphurea-ochracea (1982), Arch. Microbiol., 131, 208-211.